# 4-aminobutyrate aminotransferase
Class: enzyme
Family: GABA turnover
Genes: human ABAT; mouse Abat; rat Abat

Ligands:
1. Approved drug: vigabatrin (inhibitor, irreversible inhibition; pKi 3.1; human; PMID 856582, 22168767)
2. 4-acryloylphenol (inhibitor, inhibition; pIC50 5.3; human; PMID 16290145)
3. CPP-115 (inhibitor, inhibition; pKi 5.0; human; PMID 22168767)